Ether-a-go-go (ERG) voltage-gated potassium channel inhibition leading to reduced survival
Adverse outcome pathway 95, AOP-Wiki. Short name: ether-a-go-go (ERG) inhibition

Events in order:
1. Molecular initiating event: Inhibition, Ether-a-go-go (ERG) voltage-gated potassium channel [molecular level]
2. Key event: Reduced, swimming speed [individual level]
3. Key event: Reduced, feeding 1 [individual level]
4. Key event: Increased, predation [population level]
5. Key event: Decreased, Sodium conductance 1 [cellular level]
6. Adverse outcome: Reduced, survival [population level]

Causal links:
- Increased, predation -> Reduced, survival (adjacent, evidence high)
- Inhibition, Ether-a-go-go (ERG) voltage-gated potassium channel -> Decreased, Sodium conductance 1 (adjacent, evidence high)
- Reduced, swimming speed -> Reduced, feeding 1 (non-adjacent)
- Reduced, swimming speed -> Increased, predation (non-adjacent)
- Reduced, feeding 1 -> Increased, predation (non-adjacent)
- Decreased, Sodium conductance 1 -> Reduced, swimming speed (non-adjacent, evidence low)

Overall assessment:
This AOP is largely based on biological plausibility and a few studies in aquatic species exposed to ERG or similar channel blockers. It should be considered speculative and untested.